Target: OR13C2
Organism: Homo sapiens
Identifier: Q8NGS9
Protein name: Olfactory receptor 13C2

Regulation collected from pathway and interaction resources:
E2F4 (Transcription factor E2F4) regulates transcription of OR13C2 [HTRIdb; PMID 17531812]

Intercellular roles and location: cell surface, intracellular, plasma membrane, receptor, transmembrane